MNXR112862: R09439

Reaction: 5-(3-Pyridyl)-2-hydroxytetrahydrofuran (MNXM10286) = gamma-Hydroxy-3-pyridinebutanoate (MNXM6881)
Not balanced or not checked.
Compounds:
- 5-(3-Pyridyl)-2-hydroxytetrahydrofuran (MNXM10286; chebi:82572), C9H11NO2, charge 0, SMILES OC1CCC(C2=CC=CN=C2)O1
- gamma-Hydroxy-3-pyridinebutanoate (MNXM6881; chebi:82573), C9H11NO3, charge 0, SMILES O=C(O)CCC(O)C1=CN=CC=C1

The same reaction in each source database:
- KEGG R09439: 5-(3-Pyridyl)-2-hydroxytetrahydrofuran <=> gamma-Hydroxy-3-pyridinebutanoate
- ModelSEED rxn16276 (R09439): 5-(3-Pyridyl)-2-hydroxytetrahydrofuran = gamma-Hydroxy-3-pyridinebutanoate
